Relations of Homo sapiens ALDH7A1 in PathBank, through Pathway Commons
The pairs below are inferred automatically from reactions and complexes. Any citations are for those, not for the pair itself.

ALDH7A1 catalyses a step that follows the step catalysed by MDH2; NMNAT3.